Biosynthesis of oxylipins via the cytochrome P450 (CYP) pathway
Oxylipins in Atherosclerosis: Their Role in Inflammation, Diagnosis, and Therapeutic Perspectives. Dmitry V. Chistyakov, et al. Int J Mol Sci. 2025 Nov;26(21). PMC12607556, F4

Biosynthesis of oxylipins via the cytochrome P450 (CYP) pathway. The ovals show the main enzymes of oxylipin biosynthesis, and the precursor acids are indicated in brackets. Abbreviations: Metabolites: EpETrEs—Epoxyeicosatrienoic acids, EpOMEs—epoxyoctadecamonoenoic acids, EpODEs—epoxy-octadecadienoic acids, EpETrEs—epoxyeicosatrienoic acids, EpETEs—epoxyeicosatetraenoic acids, EpDPEs—epoxyeicosapentaenoic acids, DiHOMEs—dihydroxyoctadecamonoenoic acids, DiHEDEs—Dihydroxy-eicosadienoic acids, DiHETrEs—dihydroxyeicosatrienoic acids, DiHETEs—dihydroxyeicosatetraenoic acids, DiHODEs—dihydroxyoctadecadienoic acids, DiHDPEs—dihydroxydocosapentaenoic acids, HODEs—hydroxyoctadecadienoic acids, HEPEs—hydroxyeicosapentaenoic acids, HDoHEs—hydroxydocosahexaenoic acids, HETEs—hydroxyeicosatetraenoic acids; Proteins: sEH—soluble epoxide hydrolase, CYP—cytochrome P450
